MNXR162676: Sink pqqA kt

Reaction: Peptide pqqA from Pseudomonas putida MWTKPAYTDLRIGFEVTMYFANR [side 1] = Peptide pqqA from Pseudomonas putida MWTKPAYTDLRIGFEVTMYFANR [side 2]
Mass and charge balanced. Transport between compartments.
Compounds:
- Peptide pqqA from Pseudomonas putida MWTKPAYTDLRIGFEVTMYFANR (MNXM1094032; biggM:pqqA_kt)

The same reaction in each source database:
- BiGG SK_pqqA_kt_c (Sink pqqA kt): Peptide pqqA from Pseudomonas putida  MWTKPAYTDLRIGFEVTMYFANR [model boundary] = Peptide pqqA from Pseudomonas putida  MWTKPAYTDLRIGFEVTMYFANR [cytosol]
